A drug

## Properties
* Formula: C22H31N5O4
* Exact mass: 429.2376
* Mol weight: 429.51

## Efficacy
* Anticoagulant, Thrombin inhibitor

## Targets
* F2a

## Pathways of the targets
* Complement and coagulation cascades (hsa04610)
* Platelet activation (hsa04611)

## Class
* Blood modifier agent
* DG01950  Antithrombotic agent
* DG01511  Thrombin inhibitor

This drug is Melagatran (INN).
KEGG drug D07143

## Classification
* Anatomical Therapeutic Chemical (ATC) classification > B BLOOD AND BLOOD FORMING ORGANS > B01 ANTITHROMBOTIC AGENTS > B01A ANTITHROMBOTIC AGENTS > B01AE Direct thrombin inhibitors > B01AE04 Melagatran
* Drug groups > Blood modifier agent > DG01950  Antithrombotic agent > DG01511  Thrombin inhibitor
* Target-based classification of drugs > Peptidases and inhibitors > Serine peptidases > Chymotrypsin family > F2a
* Prodrugs [br08324.html]

## Comment
* Same as: C21551
* ATC code: B01AE04

## Cross-references
* CAS: 159776-70-2
* PubChem: 51091482
* ChEBI: 43966
* PDB-CCD: MEL[PDBj]
* LigandBox: D07143
* J-GLOBAL: J924.197C
